Pathway figure: Pyrroloquinoline-Quinone Is More Than an Antioxidant: A Vitamin-like Accessory Factor Important in Health and Disease Prevention
Paper: Pyrroloquinoline-Quinone Is More Than an Antioxidant: A Vitamin-like Accessory Factor Important in Health and Disease Prevention. Karen R. Jonscher, et al. Biomolecules. 2021 Oct;11(10):1441. PMC8533503, F3
Text mining of the figure suggests these Mus musculus genes: oh, Hc, H20, mn, Tl

Caption: PQQ synthesis. The scheme shown for PQQ synthesis was adapted from the PQQ biosynthetic pathway in Methylobacterium extorquens. Multiple gene products (designated PqqA, PqqB, PqqC, etc.) are required for PQQ synthesis. PQQ synthesis is unusual in that PQQ is derived from the enzymatic annulation of peptidyl tyrosine and glutamic acid found in PqqA. The annulation of the glutamyl and tyrosyl residues is catalyzed by PqqD and PqqE. PqqD is a novel peptide chaperone that forms a ternary complex with the radical S-adenosylmethionine-requiring protein, Pqq E. The annulation step is then followed by oxidation, tautomerization, and the eventual proteolytic release of PQQ [].
